MNXR151070: dihydroflavanol 4-reductase

Reaction: H(+) + a (2R,3R)-dihydroflavonol + NADPH = NADP(+) + a (2R,3S,4S)-leucoanthocyanidin
Mass and charge balanced.
Compounds:
- H(+) (MNXM1; mnx:PROTON), H, charge 1, SMILES [H+]
- a (2R,3R)-dihydroflavonol (MNXM730549; metacycM:2R-3R-Dihydroflavonols), C15H3O3*9, charge 0, SMILES [*]C1=C([*])C([*])=C([C@H]2OC3=C(C(=O)[C@@H]2O)C([*])=C([*])C([*])=C3[*])C([*])=C1[*]
- NADPH (MNXM738702; chebi:57783), C21H26N7O17P3, charge -4, SMILES NC(=O)C1=CN([C@@H]2O[C@H](COP(=O)([O-])OP(=O)([O-])OC[C@H]3O[C@@H](N4C=NC5=C4N=CN=C5N)[C@H](OP(=O)([O-])[O-])[C@@H]3O)[C@@H](O)[C@H]2O)C=CC1
- NADP(+) (MNXM5; chebi:58349), C21H25N7O17P3, charge -3, SMILES NC(=O)C1=CC=C[N+]([C@@H]2O[C@H](COP(=O)([O-])OP(=O)([O-])OC[C@H]3O[C@@H](N4C=NC5=C4N=CN=C5N)[C@H](OP(=O)([O-])[O-])[C@@H]3O)[C@@H](O)[C@H]2O)=C1
- a (2R,3S,4S)-leucoanthocyanidin (MNXM738692; metacycM:CPD-11512), C15H5O3*9, charge 0, SMILES [*]C1=C([*])C([*])=C([C@H]2OC3=C(C([*])=C([*])C([*])=C3[*])[C@H](O)[C@@H]2O)C([*])=C1[*]
EC numbers: 1.1.1.219 (dihydroflavanol 4-reductase)

The same reaction in each source database:
- MetaCyc RXN-17678: a (2R,3S,4S)-leucoanthocyanidin + NADP+ <= a (2R,3R)-dihydroflavonol + NADPH + H+
